Organism: Homo sapiens

Regulation collected from pathway and interaction resources:
1. ADRM1+PSMA1+PSMA2+PSMA3+PSMA4+PSMA5+PSMA6+PSMA7+PSMB1+PSMB2+PSMB3+PSMB4+PSMB5+PSMB6+PSMB7+PSMC1+PSMC2+PSMC3+PSMC4+PSMC5+PSMC6+PSMD1+PSMD11+PSMD12+PSMD13+PSMD14+PSMD2+PSMD3+PSMD4+PSMD6+PSMD7+PSMD8+SEM1 complex inhibits [this complex] [SIGNOR; PMID 15571818]

Target: BZLF2+RPS27A
Identifier: complex of P03205_P62979